Curated chemical-gene interactions, Comparative Toxicogenomics Database
Organism: Homo sapiens

The compound results in decreased activity of protein:
- HSF1 (PMID 34170685)

Compound: daboiatoxin (MeSH C094035)
